L-cysteinyl-[non-ribosomal peptide synthase AprH] (cpd48698) in ModelSEED biochemistry

formula C17H32N4O9PR2S2, charge 1; SMILES *[NH2+][C@@H](COP(=O)([O-])OCC(C)(C)[C@@H](O)C(=O)NCCC(=O)NCCSC(=O)[C@@H]([NH3+])CS)C(*)=O

MetaCyc Cys-AprH

Formed in:
- ATP + L-Cysteine + a holo-[non-ribosomal peptide synthase AprH] <=> PPi + AMP + L-cysteinyl-[non-ribosomal peptide synthase AprH] (rxn58332)
Consumed in:
- (2S,3S,5S,7S)-3,7-dihydroxy-2,5,8,8-tetramethylnonanoyl-[ACP domain within AprG PKS] + L-cysteinyl-[non-ribosomal peptide synthase AprH] <=> H2O + H+ + a holo ACP domain within [AprG PKS] + aparatoxin intermediate-[non-ribosomal peptide synthase AprH] (rxn58195)